neosartorin biosynthetic gene cluster from Aspergillus novofumigatus IBT 16806 (MIBiG BGC0001988)

Organism: Aspergillus novofumigatus IBT 16806 (NCBI taxon 1392255)
Biosynthetic class: PKS
Locus: MSZS01000005.1, positions 106880-139050
Annotation: completeness unknown, quality questionable.

Compounds
- neosartorin: C34H32O15, 680.1741 Da; SMILES C[C@H]1CC(=O)C2=C(C3=C(C=CC(=C3O[C@]2([C@H]1OC(=O)C)C(=O)OC)C4=C(C5=C(C=C4C)O[C@]6([C@H](CCC(=O)C6=C5O)O)C(=O)OC)O)O)O; database ids pubchem:23983702

Genes, in cluster order
- P174DRAFT_442171 (PKX92291.1): hypothetical protein
- P174DRAFT_371720 (PKX92292.1): hypothetical protein
- P174DRAFT_407796 (PKX92293.1): hypothetical protein
- P174DRAFT_372675 (PKX92294.1): putative cytochrome P450 oxidoreductase. predicted role: biosynthetic, additional; domains p450
- P174DRAFT_421366 (PKX92295.1): putative NADP(+)-dependent dehydrogenase. predicted role: biosynthetic, additional; domain order PKS_KR
- P174DRAFT_373375 (PKX92296.1): MFS general substrate transporter. predicted role: transport
- P174DRAFT_512928 (PKX92297.1): putative fungal-specific transcription factor
- P174DRAFT_512929 (PKX92298.1): hypothetical protein. predicted role: biosynthetic, additional; domains Transferase
- P174DRAFT_460883 (PKX92299.1): FAD binding domain protein. predicted role: biosynthetic, additional; domains DAO
- P174DRAFT_460884 (PKX92300.1): putative hydroxysteroid dehydrogenase. predicted role: biosynthetic, additional; domain order PKS_KR
- P174DRAFT_451670 (PKX92301.1): putative scytalone dehydratase
- P174DRAFT_512932 (PKX92302.1): hypothetical protein. predicted role: biosynthetic, additional
- P174DRAFT_512933 (PKX92303.1): S-adenosyl-L-methionine-dependent methyltransferase
- P174DRAFT_512934 (PKX92304.1): hypothetical protein
- P174DRAFT_372388 (PKX92305.1): hypothetical protein
- P174DRAFT_373009 (PKX92306.1): DUF1772-domain-containing protein
- P174DRAFT_460891 (PKX92307.1): metallo-beta-lactamase superfamily protein. predicted role: biosynthetic, additional
- P174DRAFT_487776 (PKX92308.1): putative polyketide synthase. predicted role: biosynthetic; domain order SAT - PKS_KS(Iterative-KS) - PKS_AT - PT - ACP
- P174DRAFT_372038 (PKX92309.1): hypothetical protein

References: PMID 30394754